Organism: Francisella tularensis subsp. holarctica (strain FTNF002-00 / FTA)

Sub-pathway: biotin from 7,8-diaminononanoate
Step 1 of 2: ATP-dependent dethiobiotin synthetase BioD, gene bioD (FTA_1348), UniProt A7NCX0, EC 6.3.3.3
  (7R,8S)-7,8-diammoniononanoate + CO2 + ATP = (4R,5S)-dethiobiotin + ADP + phosphate + 3 H(+) [RHEA:15805]
  Cofactors: Mg(2+)
  Location: Cytoplasm
  Evidence for the pathway: by sequence model
Step 2 of 2: Biotin synthase, gene bioB (FTA_1345), UniProt A7NCW7, EC 2.8.1.6
  (4R,5S)-dethiobiotin + (sulfur carrier)-SH + 2 reduced [2Fe-2S]-[ferredoxin] + 2 S-adenosyl-L-methionine = (sulfur carrier)-H + biotin + 2 5'-deoxyadenosine + 2 L-methionine + 2 oxidized [2Fe-2S]-[ferredoxin] [RHEA:22060]
  Cofactors: [4Fe-4S] cluster, [2Fe-2S] cluster
  Evidence for the pathway: by sequence model

Pathway: biotin biosynthesis (cofactor biosynthesis) in Francisella tularensis subsp. holarctica (strain FTNF002-00 / FTA).
